Organism: Homo sapiens
Source: DisGeNet, disease

Members (2):
ITGB4, PLEC

Category: Epidermolysis Bullosa Simplex With Pyloric Atresia